AMHR2 mutation
KEGG variant 269v1, Homo sapiens
Type: Loss of function
Gene: AMHR2  anti-Muellerian hormone type-2 receptor isoform 1 precursor

Variations:
mutations; OmimVar: 600956

Networks:
TGFB signaling (nt06507)

Diseases:
Persistent Mullerian duct syndrome (H00609)

References:
Josso N et al. AMH and AMH receptor defects in persistent Mullerian duct syndrome. Hum Reprod Update 11:351-6 (2005) PMID:15878900
